A compound

[Properties]
  Formula: C34H34N4O4
  Exact mass: 562.2580
  Mol weight: 562.66

[Reactions]
  this compound + Fe2+ <=> Heme + 2 H+ (R00310, EC 4.98.1.1)
  Protoporphyrinogen IX + 3 Oxygen <=> this compound + 3 Hydrogen peroxide (R03222, EC 1.3.3.4)
  ATP + this compound + Magnesium cation + H2O <=> ADP + Orthophosphate + Magnesium protoporphyrin + 2 H+ (R03877, EC 6.6.1.1)
  Protoporphyrinogen IX + 3 Quinone <=> this compound + 3 Hydroquinone (R09489, EC 1.3.5.3)
  Protoporphyrinogen IX + 3 Acceptor <=> this compound + 3 Reduced acceptor (R12605, EC 1.3.99.-)

[Pathways]
  Porphyrin metabolism (map00860)
  Metabolic pathways (map01100)
  Biosynthesis of secondary metabolites (map01110)
  Biosynthesis of cofactors (map01240)

[Modules]
  Heme biosynthesis, plants and bacteria, glutamate => heme (M00121)
  Heme biosynthesis, animals and fungi, glycine => heme (M00868)

This compound is Protoporphyrin.
KEGG compound C02191
Also called: Protoporphyrin IX; Porphyrinogen IX

[Cross-references]
  CAS: 553-12-8
  PubChem: 5261
  KNApSAcK: C00007370
  NIKKAJI: J136.582G J15.490C
